ellagic acid degradation to urolithins

Organisms with evidence: not recorded in this copy
Source: MetaCyc
The source copy stores no step order; order and directions below are inferred from shared metabolites.

Steps:
1. ellagic acid + H2O => 3,4,8,9,10-pentahydroxy-6-oxobenzo[c]chromene-1-carboxylate + H+ (RXN-19212)
   no enzyme is linked to this step in the database
2. 3,4,8,9,10-pentahydroxy-6-oxobenzo[c]chromene-1-carboxylate + H+ => urolithin M5 + CO2 (RXN-19213)
   no enzyme is linked to this step in the database
3. urolithin M5 + a reduced unknown electron carrier => urolithin M6 + H2O + an oxidized unknown electron carrier (RXN-19214)
   no enzyme is linked to this step in the database
4. urolithin M6 + a reduced unknown electron carrier => urolithin C + H2O + an oxidized unknown electron carrier (RXN-19215)
   no enzyme is linked to this step in the database
5. urolithin C + a reduced unknown electron carrier => urolithin A + H2O + an oxidized unknown electron carrier (RXN-19217)
   no enzyme is linked to this step in the database
6. urolithin A + a reduced unknown electron carrier => urolithin B + H2O + an oxidized unknown electron carrier (RXN-19224)
   no enzyme is linked to this step in the database
7. urolithin C + a reduced unknown electron carrier => isourolithin A + H2O + an oxidized unknown electron carrier (RXN-19216)
   no enzyme is linked to this step in the database
   follows step 4
8. isourolithin A + a reduced unknown electron carrier => urolithin B + H2O + an oxidized unknown electron carrier (RXN-19218)
   no enzyme is linked to this step in the database

Identifier: PWY-7951
Pathway class: Aromatic Compound Degradation
Expected taxonomic range: Bacteria
